# Kv3.1
Class: voltage-gated ion channel
Family: Voltage-gated potassium channels (Kv)
Genes: human KCNC1; mouse Kcnc1; rat Kcnc1

Ligands:
- Approved drug: capsaicin (channel blocker; pIC50 3.8; mouse; PMID 7517498)
- Approved drug: diltiazem (channel blocker; pIC50 4.0; mouse; PMID 7517498)
- Approved drug: fampridine (channel blocker, non-selective; pIC50 4.5; mouse; PMID 7517498)
- Approved drug: flecainide (channel blocker; pIC50 4.0; mouse; PMID 7517498)
- Approved drug: nifedipine (channel blocker; pIC50 3.9; mouse; PMID 7517498)
- Approved drug: fluoxetine (gating inhibitor; pIC50 6.1; rat; PMID 11543764)
- cromakalim (channel blocker; pIC50 3.6; mouse; PMID 7517498)
- resiniferatoxin (channel blocker; pIC50 4.3; mouse; PMID 7517498)
- tetraethylammonium (channel blocker, non-selective; pIC50 3.7; mouse; PMID 7517498)
- norfluoxetine (gating inhibitor; pIC50 4.9; rat; PMID 11543764)